Organism: Homo sapiens
Source: CellChatDB v2

Ligand -> receptor pairs (+ joins subunits):
NPFF -> NPFFR1 (secreted signaling; KEGG: hsa04080)
NPFF -> NPFFR2 (secreted signaling; KEGG: hsa04080)

Ligand-side genes: NPFF (Pro-FMRFamide-related neuropeptide FF)
Receptor genes: NPFFR1 (Neuropeptide FF receptor 1); NPFFR2 (Neuropeptide FF receptor 2)

Signalling family: NPFF signalling